# Velusetrag
KEGG drug group DG01336

## Members
D09693  Velusetrag (USAN/INN)
D09694  Velusetrag hydrochloride (USAN)
